Regulated operon: ytpB
Species: Bacillus subtilis 168
Database: DBTBS 4.1

Genes
Genes Synonyms Direction Genome position Function COG ID
ytpB
- 3121538..3122641

 

Operon evidence: Genome analysis; downstream genes are on the opposite strand
Reference: Lapidus A, et al. (1997), Genbank AF008220

Promoters

No Data

Terminator

Terminator sequence Absolute position Position from stop codon Free energy [kcal/mol] Downstream of
AAAAAGCTCAAATCATTTGCTGATCTGAGCTTTTTTTTCGATGGC
     >>>>>>>>>>     <<<<<<<<<<
3121531..3121555
-17..7
-12.7
ytpB
